Ioxilan Predicted Metabolism Pathway (SMP0174770)

Organism: Homo sapiens
Category: Metabolic

Proteins
Cytochrome P450 3A4 (CYP3A4, P08684)

Compounds and other labels in the diagram
Liver

Description
Metabolites of Template4MB1 are predicted with biotransformer.

References
PMID 35536252, PMID 11181494, PMID 3460094, PMID 3267210